Ligand: Ddc+Slc18a1
Organism: Mus musculus

Receptors in cell-cell communication lists:
- Drd1 (Dopamine receptor D1): listed by CellChatDB v2; Dopamine signalling; non-protein signaling; PMID 33750903, 35679960, 15521361
- Drd2 (Dopamine receptor D2): listed by CellChatDB v2; Dopamine signalling; non-protein signaling; PMID 33750903, 35679960, 15521361
- Drd3 (Dopamine receptor D3): listed by CellChatDB v2; Dopamine signalling; non-protein signaling; PMID 33750903, 35679960, 15521361
- Drd4 (Dopamine receptor D4): listed by CellChatDB v2; Dopamine signalling; non-protein signaling; PMID 33750903, 35679960, 15521361
- Drd5 (Dopamine receptor D5): listed by CellChatDB v2; Dopamine signalling; non-protein signaling; PMID 33750903, 35679960, 15521361